Ortholog: mogroside IE synthase
KEGG ortholog K22426
Symbol: UGT74AC1
EC: 2.4.1.350

Reactions catalysed
UDP-glucose + Mogrol <=> Mogroside IE + UDP (R11939)

Functional classification
KEGG Orthology (KO) > Not Included in Pathway or Brite > Unclassified: metabolism > Enzymes with EC numbers
Enzymes > 2. Transferases > 2.4  Glycosyltransferases > 2.4.1  Hexosyltransferases > 2.4.1.350  mogroside IE synthase

Cross-references
CAZy: GT1

References
Dai L et al. Functional Characterization of Cucurbitadienol Synthase and Triterpene Glycosyltransferase Involved in Biosynthesis of Mogrosides from Siraitia grosvenorii. Plant Cell Physiol 56:1172-82 (2015) PMID:25759326
